# (+)-germacrene-A,[reduced NADPH---hemoprotein reductase]:oxygen oxidoreductase (12-hydroxylating)
KEGG reaction R09549

Equation
(+)-Germacrene A + [Reduced NADPH---hemoprotein reductase] + Oxygen <=> Germacra-1(10),4,11(13)-trien-12-ol + [Oxidized NADPH---hemoprotein reductase] + H2O

Compounds
- H2O (C00001, H2O)
- Oxygen (C00007, O2)
- [Reduced NADPH---hemoprotein reductase] (C03024)
- [Oxidized NADPH---hemoprotein reductase] (C03161)
- (+)-Germacrene A (C16141, C15H24)
- Germacra-1(10),4,11(13)-trien-12-ol (C19676, C15H24O)

Substrate-product pairs
- (+)-Germacrene A / Germacra-1(10),4,11(13)-trien-12-ol (RC01137)

Pathways
- Sesquiterpenoid and triterpenoid biosynthesis (map00909)
- Biosynthesis of secondary metabolites (map01110)

Enzymes
- germacrene A hydroxylase (EC 1.14.14.95)
- Transferred to (EC 1.14.13.123)

Orthologs
- germacrene A oxidase (GAO, K15800)

Comment
- the first step of three-step reaction (see R12128, R09549+R12129+R12130)

Cross-references
- RHEA: 61311
